Unc5c (MGI:MGI:1095412)
GO-CAM causal activity model. Organism: Mus musculus.

Annotated activities:
- Unc5c acts causally upstream of or within brain development [mutant phenotype: PMID 10818148]
- Unc5c acts causally upstream of or within positive regulation of apoptotic process (occurs in seminiferous tubule) [mutant phenotype: PMID 18077458]
- Unc5c acts causally upstream of or within axon guidance (occurs in cerebral cortex neuron) [genetic interaction: PMID 23144223]
- Unc5c acts causally upstream of or within regulation of cell migration [mutant phenotype: PMID 10818148, PMID 9389662]
- Unc5c acts causally upstream of or within anterior/posterior axon guidance (occurs in telencephalon) [mutant phenotype: PMID 18479186]
- Unc5c acts causally upstream of or within anterior/posterior axon guidance (occurs in dorsal thalamus) [mutant phenotype: PMID 18479186]
- Unc5c acts causally upstream of or within brain development (results in development of cerebellum) [mutant phenotype: PMID 1401878]
- Unc5c has netrin receptor activity [direct assay: PMID 10964959]
- Unc5c has protein binding; input Ntn1 [physical interaction: PMID 10964959]
Other statements:
- Unc5c (located in plasma membrane) [direct assay: PMID 10964959]